HIV-1 Tat disrupts CX3CL1-CX3CR1 axis in microglia via the NFKB-YY1 pathway
HIV-1 Tat disrupts CX3CL1-CX3CR1 axis in microglia via the NF-κB-YY1 pathway. Ming Duan, et al. Curr HIV Res. ;12(3):189-200. PMC5003019, F8

Tat treatment resulted in activation of NF-κB/YY1 with subsequent decreased expression of CX3CR1. Tat protein suppresses CX3CR1 expression in microglia via NF-κB-YY1, which attenuates CX3CL1-induced functional response of microglia such as calcium transients, activation of MAPK s and migration of microglia.

Candidate Homo sapiens genes, from OCR of the figure and alias matching: CX3CL1, CX3CR1, YY1, CR1
